Proteins that act on one lipid class (a kind of 1-O-alkylglycero-3-phosphocholine), from SwissLipids.
SMILES: C[N+](C)(C)CCOP([O-])(=O)OC[C@H](O)CO[*]

Proteins acting on it or on its members in Homo sapiens (Human): PLA2G7 (Platelet-activating factor acetylhydrolase), LCAT (Phosphatidylcholine-sterol acyltransferase)
Proteins acting on it or on its members in Mus musculus (Mouse): Enpp6 (Glycerophosphocholine cholinephosphodiesterase ENPP6), Lcat (Phosphatidylcholine-sterol acyltransferase)

This is 1-O-alkyl-sn-glycero-3-phosphocholine.